MNXR198612: Enoyl CoA hydratasealdolase

Reaction: acetyl-CoA + 4 H(+) + 3,4-dihydroxybenzaldehyde = caffeoyl-CoA + H2O
Mass and charge balanced.
Compounds:
- acetyl-CoA (MNXM1104266; chebi:57288), C23H34N7O17P3S, charge -4, SMILES CC(=O)SCCNC(=O)CCNC(=O)[C@H](O)C(C)(C)COP(=O)([O-])OP(=O)([O-])OC[C@H]1O[C@@H](N2C=NC3=C2N=CN=C3N)[C@H](O)[C@@H]1OP(=O)([O-])[O-]
- H(+) (MNXM1; mnx:PROTON), H, charge 1, SMILES [H+]
- 3,4-dihydroxybenzaldehyde (MNXM2779; chebi:50205), C7H6O3, charge 0, SMILES O=CC1=CC=C(O)C(O)=C1
- caffeoyl-CoA (MNXM1369520; chebi:15518), C30H42N7O19P3S, charge 0, SMILES CC(C)(COP(=O)(O)OP(=O)(O)OC[C@H]1O[C@@H](N2C=NC3=C2N=CN=C3N)[C@H](O)[C@@H]1OP(=O)(O)O)[C@@H](O)C(=O)NCCC(=O)NCCSC(=O)C=CC1=CC=C(O)C(O)=C1
- H2O (WATER; mnx:WATER), H2O, charge 0, SMILES [H]O[H]

The same reaction in each source database:
- BiGG CACOAHA (Enoyl CoA hydratasealdolase): Acetyl-CoA + 3,4-dihydroxybenzaldehyde = H2O H2O + Caffeoyl-CoA
